Reaction: S-methyl-5'-thioadenosine + tRNA 3-(3-amino-3-carboxypropyl)-uridine = S-adenosyl-L-methionine + tRNA uridine
Not balanced or not checked.
Compounds:
- S-methyl-5'-thioadenosine (MNXM1101977; chebi:17509), C11H15N5O3S, charge 0, SMILES CSC[C@H]1O[C@@H](N2C=NC3=C2N=CN=C3N)[C@H](O)[C@@H]1O
- tRNA 3-(3-amino-3-carboxypropyl)-uridine (MNXM741424; seedM:cpd12564)
- S-adenosyl-L-methionine (MNXM1363767; chebi:59789), C15H23N6O5S, charge 1, SMILES C[S+](CC[C@H]([NH3+])C(=O)[O-])C[C@H]1O[C@@H](N2C=NC3=C2N=CN=C3N)[C@H](O)[C@@H]1O
- tRNA uridine (MNXM96319; keggC:C00868), C19H29N2O21P3*2, charge 0, SMILES [*][C@@H]1O[C@H](COP(=O)(O)O[C@H]2[C@@H](O)[C@H](N3C=CC(=O)NC3=O)O[C@@H]2COP(=O)(O)O[C@H]2[C@@H](O)[C@H]([*])O[C@@H]2COP(=O)(O)O)[C@@H](O)[C@H]1O

The same reaction in each source database:
- ModelSEED: S-Adenosyl-L-methionine + tRNA uridine = H+ + 5-Methylthioadenosine + tRNA 3-(3-amino-3-carboxypropyl)-uridine

Names: S-Adenosyl-L-methionine:tRNA-uridine 3-(3-amino-3-carboxypropyl)transferase; 3-(3-amino-3-carboxypropyl)transferase; R03019; S-Adenosyl-L-methionine:tRNA-uridine; tRNA-uridine aminocarboxypropyltransferase
EC numbers: 2.5.1.25 (tRNA-uridine aminocarboxypropyltransferase)
Source identifiers: ModelSEED rxn06297
MetaNetX MNXR147972
